Absence of the queuosine tRNA modification leads to pleiotropic phenotypes revealing perturbations of metal and oxidative stress homeostasis in Escherichia coli K12
The absence of the queuosine tRNA modification leads to pleiotropic phenotypes revealing perturbations of metal and oxidative stress homeostasis in Escherichia coli K12. Leticia Pollo-Oliveira, et al. Metallomics. 2022;14(9):mfac065. PMC9508795, F1

Diagram of the Q synthesis and salvage pathways. Biosynthesis of the Q modification at position 34 (Q34-tRNA) and preQ0/preQ1 salvage pathway in E. coli. Molecule abbreviations and protein names are described in the main text.
